Curated chemical-gene interactions, Comparative Toxicogenomics Database
Organism: Homo sapiens

The compound results in increased expression of mRNA:
- CYP19A1, ESR1, HLA-G, TTF1 (PMID 22119440)

The compound results in decreased expression of mRNA:
- HSD3B2 (PMID 22119440)

The compound analog results in decreased expression of mRNA:
- PGR (PMID 22119440)

The compound analog results in increased expression of mRNA:
- PGR (PMID 22119440)

Compound: 2,2,2,-trichloro-1-(3,4-dichlorophenyl)-ethylacetate (MeSH C530171)
